Reactions with no subsystem in Graphocephala coccinea (part 3 of 4)
Subsystem of Ankrah2018 - The cost of metabolic interactions in symbioses between insects and bacteria with reduced genomes sharpshooter symbiosis (BioModels MODEL1806250004), a genome-scale metabolic model of Graphocephala coccinea. It holds 673 reactions.

282. pyruvate synthase
   CoA + Pyruvate + 2 flavodoxin semi oxidized <=> H+ + Acetyl-CoA + CO2 + 2 Flavodoxin reduced  (baumannia)

283. serine O-acetyltransferase
   Acetyl-CoA + L-Serine => O-Acetyl-L-serine + CoA  (baumannia)

284. homoserine O-trans-acetylase
   Acetyl-CoA + L-Homoserine => CoA + O-Acetyl-L-homoserine  (baumannia)

285. acetylhomoserine succinate-lyase (L-cysteine)
   L-Cysteine + O-Acetyl-L-homoserine => H+ + Acetate + L-Cystathionine  (baumannia)

286. cystathionine b-lyase
   H2O + L-Cystathionine => Ammonium + Pyruvate + L-Homocysteine  (baumannia)

287. methionine synthase
   L-Homocysteine + 5-Methyltetrahydrofolate => H+ + L-Methionine + 5,6,7,8-Tetrahydrofolate  (baumannia)

288. dihydrofolate reductase
   H+ + NADPH + 7,8-Dihydrofolate <=> NADP+ + 5,6,7,8-Tetrahydrofolate  (baumannia)

289. phosphoribosylglycinamide formyltransferase
   10-Formyltetrahydrofolate + N1-(5-Phospho-D-ribosyl)glycinamide <=> H+ + 5,6,7,8-Tetrahydrofolate + N2-Formyl-N1-(5-phospho-D-ribosyl)glycinamide  (baumannia)

290. phosphoribosylformylglycinamidine synthase
   H2O + ATP + L-Glutamine + N2-Formyl-N1-(5-phospho-D-ribosyl)glycinamide => L-Glutamate + Phosphate + ADP + H+ + 2-(Formamido)-N1-(5-phospho-D-ribosyl)acetamidine  (baumannia)

291. phosphoribosylaminoimidazole synthase
   ATP + 2-(Formamido)-N1-(5-phospho-D-ribosyl)acetamidine => Phosphate + ADP + 2 H+ + 5-amino-1-(5-phospho-D-ribosyl)imidazole  (baumannia)

292. 4-amino-2-methyl-5-phosphomethylpyrimidine synthetase
   H2O + NAD+ + 5-amino-1-(5-phospho-D-ribosyl)imidazole => 3 H+ + NADH + 2 Formate + 4-Amino-2-methyl-5-phosphomethylpyrimidine  (baumannia)

293. phosphomethylpyrimidine kinase
   ATP + 4-Amino-2-methyl-5-phosphomethylpyrimidine => ADP + 2-Methyl-4-amino-5-hydroxymethylpyrimidine diphosphate  (baumannia)

294. phosphoribosylaminoimidazole carboxylase
   ATP + 5-amino-1-(5-phospho-D-ribosyl)imidazole + Bicarbonate => Phosphate + ADP + H+ + 5-phosphoribosyl-5-carboxyaminoimidazole  (baumannia)

295. phosphoribosylaminoimidazole carboxylase (mutase rxn)
   5-phosphoribosyl-5-carboxyaminoimidazole => 5-amino-1-(5-phospho-D-ribosyl)imidazole-4-carboxylate  (baumannia)

296. phosphoribosylaminoimidazolesuccinocarboxamide synthase
   L-Aspartate + ATP + 5-amino-1-(5-phospho-D-ribosyl)imidazole-4-carboxylate => Phosphate + ADP + H+ + (S)-2-[5-Amino-1-(5-phospho-D-ribosyl)imidazole-4-carboxamido]succinate  (baumannia)

297. adenylosuccinate lyase
   (S)-2-[5-Amino-1-(5-phospho-D-ribosyl)imidazole-4-carboxamido]succinate => 5-Amino-1-(5-Phospho-D-ribosyl)imidazole-4-carboxamide + Fumarate  (baumannia)

298. phosphoribosylaminoimidazolecarboxamide formyltransferase
   5-Amino-1-(5-Phospho-D-ribosyl)imidazole-4-carboxamide + 10-Formyltetrahydrofolate <=> 5,6,7,8-Tetrahydrofolate + 5-Formamido-1-(5-phospho-D-ribosyl)imidazole-4-carboxamide  (baumannia)

299. IMP cyclohydrolase
   5-Formamido-1-(5-phospho-D-ribosyl)imidazole-4-carboxamide <=> H2O + IMP  (baumannia)

300. IMP dehydrogenase
   H2O + NAD+ + IMP => H+ + NADH + Xanthosine 5-phosphate  (baumannia)

301. GMP synthase
   H2O + ATP + L-Glutamine + Xanthosine 5-phosphate => L-Glutamate + Diphosphate + 2 H+ + AMP + GMP  (baumannia)

302. aspartate transaminase
   L-Glutamate + Oxaloacetate <=> 2-Oxoglutarate + L-Aspartate  (baumannia)

303. O-Phospho-4-hydroxy-L-threonine:2-oxoglutarate aminotransferase
   L-Glutamate + 2-Oxo-3-hydroxy-4-phosphobutanoate <=> 2-Oxoglutarate + O-Phospho-4-hydroxy-L-threonine  (baumannia)

304. L-aspartate oxidase
   L-Aspartate + Ubiquinone-8 => H+ + Iminoaspartate + Ubiquinol-8  (baumannia)

305. quinolinate synthase
   Iminoaspartate + Dihydroxyacetone phosphate => 2 H2O + Phosphate + Quinolinate  (baumannia)

306. nicotinate-nucleotide diphosphorylase (carboxylating)
   2 H+ + 5-Phospho-alpha-D-ribose 1-diphosphate + Quinolinate => Diphosphate + CO2 + Nicotinate D-ribonucleotide  (baumannia)

307. nicotinate-nucleotide adenylyltransferase
   ATP + H+ + Nicotinate D-ribonucleotide => Diphosphate + Deamino-NAD+  (baumannia)

308. NAD synthase (nh3)
   ATP + Ammonium + Deamino-NAD+ => Diphosphate + H+ + AMP + NAD+  (baumannia)

309. aspartate carbamoyltransferase
   L-Aspartate + Carbamoyl phosphate => Phosphate + H+ + N-Carbamoyl-L-aspartate  (baumannia)

310. dihydroorotase
   H+ + N-Carbamoyl-L-aspartate <=> H2O + (S)-Dihydroorotate  (baumannia)

311. dihydoorotic acid dehydrogenase (quinone8)
   Ubiquinone-8 + (S)-Dihydroorotate => Ubiquinol-8 + Orotate  (baumannia)

312. orotate phosphoribosyltransferase
   5-Phospho-alpha-D-ribose 1-diphosphate + Orotate <=> Diphosphate + Orotidine 5-phosphate  (baumannia)

313. orotidine-5'-phosphate decarboxylase
   H+ + Orotidine 5-phosphate => CO2 + UMP  (baumannia)

314. adenylosuccinate synthase
   L-Aspartate + GTP + IMP => GDP + Phosphate + 2 H+ + N6-(1,2-Dicarboxyethyl)-AMP  (baumannia)

315. adenylsuccinate lyase
   N6-(1,2-Dicarboxyethyl)-AMP => AMP + Fumarate  (baumannia)

316. fumarase
   H2O + Fumarate <=> L-Malate  (baumannia)

317. phosphoserine transaminase
   L-Glutamate + 3-Phosphohydroxypyruvate => 2-Oxoglutarate + O-Phospho-L-serine  (baumannia)

318. histidinol-phosphate transaminase
   L-Glutamate + 3-(Imidazol-4-yl)-2-oxopropyl phosphate => 2-Oxoglutarate + L-Histidinol phosphate  (baumannia)

319. histidinol-phosphatase
   H2O + L-Histidinol phosphate => Phosphate + L-Histidinol  (baumannia)

320. histidinol dehydrogenase
   H2O + L-Histidinol + 2 NAD+ => 3 H+ + L-Histidine + 2 NADH  (baumannia)

321. dihydrofolate synthase
   L-Glutamate + ATP + Dihydropteroate => Phosphate + ADP + H+ + 7,8-Dihydrofolate  (baumannia)

322. Glutamyl-tRNA synthetase
   L-Glutamate + ATP + tRNA (Glu) => Diphosphate + AMP + L-Glutamyl-tRNA(Glu)  (baumannia)

323. gamma-glutamylcysteine synthetase
   L-Glutamate + ATP + L-Cysteine => Phosphate + ADP + H+ + gamma-L-Glutamyl-L-cysteine  (baumannia)

324. glutamate racemase
   L-Glutamate <=> D-Glutamate  (baumannia)

325. guanylate kinase (GMP:ATP)
   ATP + GMP <=> GDP + ADP  (baumannia)

326. phosphotransacetylase
   Phosphate + Acetyl-CoA <=> CoA + Acetyl phosphate  (baumannia)

327. glucosamine-1-phosphate N-acetyltransferase
   Acetyl-CoA + D-Glucosamine 1-phosphate => H+ + CoA + N-Acetyl-D-glucosamine 1-phosphate  (baumannia)

328. UDP-N-acetylglucosamine diphosphorylase
   H+ + UTP + N-Acetyl-D-glucosamine 1-phosphate => Diphosphate + UDP-N-acetyl-D-glucosamine  (baumannia)

329. UDP-N-acetylglucosamine 1-carboxyvinyltransferase
   Phosphoenolpyruvate + UDP-N-acetyl-D-glucosamine => Phosphate + UDP-N-acetyl-3-O-(1-carboxyvinyl)-D-glucosamine  (baumannia)

330. UDP-N-acetylenolpyruvoylglucosamine reductase
   H+ + NADPH + UDP-N-acetyl-3-O-(1-carboxyvinyl)-D-glucosamine => NADP+ + UDP-N-acetylmuramate  (baumannia)

331. acetyl-CoA carboxylase
   ATP + Acetyl-CoA + Bicarbonate => Phosphate + ADP + H+ + Malonyl-CoA  (baumannia)

332. 1-hydroxy-2-methyl-2-(E)-butenyl 4-diphosphate reductase (dmpp)
   H+ + NADH + 1-hydroxy-2-methyl-2-(E)-butenyl 4-diphosphate => H2O + NAD+ + Dimethylallyl diphosphate  (baumannia)

333. dimethylallyltranstransferase
   Isopentenyl diphosphate + Dimethylallyl diphosphate => Diphosphate + Geranyl diphosphate  (baumannia)

334. geranyltranstransferase
   Isopentenyl diphosphate + Geranyl diphosphate => Diphosphate + Farnesyl diphosphate  (baumannia)

335. Heme O synthase
   H2O + Farnesyl diphosphate + Protoheme => Diphosphate + Heme O  (baumannia)

336. Octaprenyl pyrophosphate synthase
   Farnesyl diphosphate + 5 Isopentenyl diphosphate => 5 Diphosphate + all-trans-Octaprenyl diphosphate  (baumannia)

337. Hydroxybenzoate octaprenyltransferase
   all-trans-Octaprenyl diphosphate + 4-Hydroxybenzoate => Diphosphate + 3-Octaprenyl-4-hydroxybenzoate  (baumannia)

338. Octaprenyl-hydroxybenzoate decarboxylase
   H+ + 3-Octaprenyl-4-hydroxybenzoate => CO2 + 2-Octaprenylphenol  (baumannia)

339. 2-Octaprenylphenol hydroxylase
   2-Octaprenylphenol + 0.5 O2 => 2-Octaprenyl-6-hydroxyphenol  (baumannia)

340. Undecaprenyl diphosphate synthase
   Farnesyl diphosphate + 8 Isopentenyl diphosphate => 8 Diphosphate + Undecaprenyl diphosphate  (baumannia)

341. 1-hydroxy-2-methyl-2-(E)-butenyl 4-diphosphate reductase (ipdp)
   H+ + NADH + 1-hydroxy-2-methyl-2-(E)-butenyl 4-diphosphate => H2O + NAD+ + Isopentenyl diphosphate  (baumannia)

342. O-succinylhomoserine lyase (L-cysteine)
   L-Cysteine + O-Succinyl-L-homoserine => H+ + L-Cystathionine + Succinate  (baumannia)

343. phosphopantothenate-cysteine ligase
   L-Cysteine + D-4-Phosphopantothenate + CTP => Diphosphate + H+ + N-((R)-4-Phosphopantothenoyl)-L-cysteine + CMP  (baumannia)

344. phosphopantothenoylcysteine decarboxylase
   H+ + N-((R)-4-Phosphopantothenoyl)-L-cysteine => CO2 + Pantetheine 4-phosphate  (baumannia)

345. pantetheine-phosphate adenylyltransferase
   ATP + H+ + Pantetheine 4-phosphate => Diphosphate + Dephospho-CoA  (baumannia)

346. dephospho-CoA kinase
   ATP + Dephospho-CoA => ADP + H+ + CoA  (baumannia)

347. Sink to allow Oxidized glutathione to leave system
   Oxidized glutathione =>  (baumannia)

348. phosphoribosylglycinamide synthase
   Glycine + ATP + 5-Phospho-beta-D-ribosylamine <=> Phosphate + ADP + H+ + N1-(5-Phospho-D-ribosyl)glycinamide  (baumannia)

349. methylenetetrahydrofolate dehydrogenase (NADP)
   NADP+ + 5,10-Methylenetetrahydrofolate <=> NADPH + 5,10-Methenyltetrahydrofolate  (baumannia)

350. Tetrahydrofolate aminomethyltransferase
   H2O + 5,10-Methenyltetrahydrofolate => H+ + 5-Formyltetrahydrofolate  (baumannia)

351. Aminomethyltransferase
   H+ + 5-Formyltetrahydrofolate => H2O + 5,10-Methenyltetrahydrofolate  (baumannia)

352. methenyltetrahydrofolate cyclohydrolase
   H2O + 5,10-Methenyltetrahydrofolate <=> H+ + 10-Formyltetrahydrofolate  (baumannia)

353. 5,10-methylenetetrahydrofolate reductase (NADH)
   2 H+ + NADH + 5,10-Methylenetetrahydrofolate => NAD+ + 5-Methyltetrahydrofolate  (baumannia)

354. 3-methyl-2-oxobutanoate hydroxymethyltransferase
   H2O + 5,10-Methylenetetrahydrofolate + 3-Methyl-2-oxobutanoate => 5,6,7,8-Tetrahydrofolate + 2-Dehydropantoate  (baumannia)

355. 2-dehydropantoate 2-reductase
   H+ + NADPH + 2-Dehydropantoate => NADP+ + (R)-Pantoate  (baumannia)

356. pantothenate synthase
   ATP + (R)-Pantoate + beta-Alanine => Diphosphate + H+ + AMP + (R)-Pantothenate  (baumannia)

357. pantothenate kinase
   ATP + (R)-Pantothenate => ADP + H+ + D-4-Phosphopantothenate  (baumannia)

358. thymidylate synthase
   5,10-Methylenetetrahydrofolate + dUMP => 7,8-Dihydrofolate + dTMP  (baumannia)

359. dTMP kinase
   ATP + dTMP <=> ADP + dTDP  (baumannia)

360. nucleoside-diphosphate kinase (ATP:dTDP)
   ATP + dTDP <=> ADP + dTTP  (baumannia)

361. diaminopimelate epimerase
   LL-2,6-Diaminoheptanedioate <=> meso-2,6-Diaminoheptanedioate  (baumannia)

362. Sulfate adenyltransferase
   H2O + ATP + GTP + Sulfate => Adenosine 5-phosphosulfate + GDP + Phosphate + Diphosphate  (baumannia)

363. adenylyl-sulfate kinase
   ATP + Adenosine 5-phosphosulfate => ADP + H+ + 3-Phosphoadenylyl sulfate  (baumannia)

364. phosphoadenylyl-sulfate reductase (thioredoxin)
   3-Phosphoadenylyl sulfate + Reduced thioredoxin => 2 H+ + Adenosine 3,5-bisphosphate + Sulfite + Oxidized thioredoxin  (baumannia)

365. thioredoxin reductase (NADPH)
   H+ + Oxidized thioredoxin + NADPH => Reduced thioredoxin + NADP+  (baumannia)

366. ribonucleoside-diphosphate reductase (GDP)
   GDP + Reduced thioredoxin => H2O + Oxidized thioredoxin + dGDP  (baumannia)

367. nucleoside-diphosphate kinase (ATP:dGDP)
   ATP + dGDP <=> ADP + dGTP  (baumannia)

368. deoxyguanylate kinase (dGMP:ATP)
   ATP + dGMP <=> ADP + dGDP  (baumannia)

369. ribonucleoside-diphosphate reductase (ADP)
   ADP + Reduced thioredoxin => H2O + Oxidized thioredoxin + dADP  (baumannia)

370. nucleoside-diphosphate kinase (ATP:dADP)
   ATP + dADP <=> ADP + dATP  (baumannia)

371. ribonucleoside-diphosphate reductase (CDP)
   Reduced thioredoxin + CDP => H2O + Oxidized thioredoxin + dCDP  (baumannia)

372. nucleoside-diphosphate kinase (ATP:dCDP)
   ATP + dCDP <=> ADP + dCTP  (baumannia)

373. dCTP deaminase
   H2O + H+ + dCTP => Ammonium + dUTP  (baumannia)

374. nucleoside-diphosphate kinase (ATP:dUDP)
   ATP + dUDP <=> ADP + dUTP  (baumannia)

375. dUTP diphosphatase
   H2O + dUTP => Diphosphate + H+ + dUMP  (baumannia)

376. cytidylate kinase (dCMP)
   ATP + dCMP <=> ADP + dCDP  (baumannia)

377. ribonucleoside-diphosphate reductase (UDP)
   Reduced thioredoxin + UDP => H2O + Oxidized thioredoxin + dUDP  (baumannia)

378. alanyl aminopeptidase (cys-gly)
   H2O + Cys-Gly => Glycine + L-Cysteine  (baumannia)

379. homoserine O-succinyltransferase
   L-Homoserine + Succinyl-CoA => CoA + O-Succinyl-L-homoserine  (baumannia)

380. GTP cyclohydrolase I
   H2O + GTP => H+ + 2-Amino-4-hydroxy-6-(erythro-1,2,3-trihydroxypropyl)dihydropteridine triphosphate + Formate  (baumannia)

381. Dihydroneopterin triphosphate pyrophosphatase
   H2O + 2-Amino-4-hydroxy-6-(erythro-1,2,3-trihydroxypropyl)dihydropteridine triphosphate => Diphosphate + H+ + Dihydroneopterin monophosphate  (baumannia)

382. Dihydroneopterin monophosphate dephosphorylase
   H2O + Dihydroneopterin monophosphate => Phosphate + Dihydroneopterin  (baumannia)

383. dihydroneopterin aldolase
   Dihydroneopterin => 6-hydroxymethyl dihydropterin + Glycolaldehyde  (baumannia)

384. 6-hydroxymethyl-dihydropterin pyrophosphokinase
   ATP + 6-hydroxymethyl dihydropterin => H+ + AMP + 6-hydroxymethyl-dihydropterin pyrophosphate  (baumannia)

385. dihydropteroate synthase
   4-Aminobenzoate + 6-hydroxymethyl-dihydropterin pyrophosphate => Diphosphate + Dihydropteroate  (baumannia)

386. GTP cyclohydrolase II (25drapp)
   3 H2O + GTP => Diphosphate + 2 H+ + Formate + 2,5-Diamino-6-(ribosylamino)-4-(3H)-pyrimidinone 5-phosphate  (baumannia)

387. diaminohydroxyphosphoribosylaminopryrimidine deaminase (25drapp)
   H2O + H+ + 2,5-Diamino-6-(ribosylamino)-4-(3H)-pyrimidinone 5-phosphate => Ammonium + 5-Amino-6-(5-phosphoribosylamino)uracil  (baumannia)

388. 5-amino-6-(5-phosphoribosylamino)uracil reductase
   H+ + NADPH + 5-Amino-6-(5-phosphoribosylamino)uracil => NADP+ + 5-Amino-6-(5-phosphoribitylamino)uracil  (baumannia)

389. pyrimidine phosphatase
   H2O + 5-Amino-6-(5-phosphoribitylamino)uracil => Phosphate + 4-(1-D-Ribitylamino)-5-aminouracil  (baumannia)

390. 6,7-dimethyl-8-ribityllumazine synthase
   3,4-dihydroxy-2-butanone 4-phosphate + 4-(1-D-Ribitylamino)-5-aminouracil => 2 H2O + Phosphate + 6,7-Dimethyl-8-(1-D-ribityl)lumazine  (baumannia)

391. riboflavin synthase
   2 6,7-Dimethyl-8-(1-D-ribityl)lumazine => 4-(1-D-Ribitylamino)-5-aminouracil + Riboflavin  (baumannia)

392. riboflavin kinase
   ATP + Riboflavin => ADP + H+ + FMN  (baumannia)

393. FMN adenylyltransferase
   ATP + H+ + FMN => Diphosphate + FAD  (baumannia)

394. FMN reductase
   H+ + NADH + FMN => NAD+ + Reduced FMN  (baumannia)

395. FMN reductase
   H+ + NADPH + FMN <=> NADP+ + Reduced FMN  (baumannia)

396. flavin reductase (NAD)
   H+ + NADH + Riboflavin => NAD+ + Reduced riboflavin  (baumannia)

397. flavin reductase
   H+ + NADPH + Riboflavin => NADP+ + Reduced riboflavin  (baumannia)

398. FAD reductase
   H+ + NADH + FAD => NAD+ + FADH2  (baumannia)

399. FAD reductase
   H+ + NADPH + FAD => NADP+ + FADH2  (baumannia)

400. NAD kinase
   ATP + NAD+ => ADP + H+ + NADP+  (baumannia)

401. NAD diphosphatase
   H2O + NAD+ => 2 H+ + AMP + Nicotinamide D-ribonucleotide  (baumannia)

402. nicotinamide-nucleotide adenylyltransferase
   ATP + H+ + Nicotinamide D-ribonucleotide => Diphosphate + NAD+  (baumannia)

403. porphobilinogen synthase
   2 5-Amino-4-oxopentanoate => 2 H2O + H+ + Porphobilinogen  (baumannia)

404. hydroxymethylbilane synthase
   H2O + 4 Porphobilinogen => 4 Ammonium + Hydroxymethylbilane  (baumannia)

405. uroporphyrinogen-III synthase
   Hydroxymethylbilane => H2O + Uroporphyrinogen III  (baumannia)

406. pyridoxamine 5'-phosphate oxidase
   H2O + O2 + Pyridoxamine 5-phosphate => Ammonium + Hydrogen peroxide + Pyridoxal 5-phosphate  (baumannia) Closed in the default model.

407. hydroxymethylpyrimidine kinase (ATP)
   ATP + 4-Amino-5-hydroxymethyl-2-methylpyrimidine => ADP + H+ + 4-Amino-2-methyl-5-phosphomethylpyrimidine  (baumannia)

408. superoxide dismutase
   2 H+ + 2 Superoxide anion => O2 + Hydrogen peroxide  (baumannia)

409. glucose-6-phosphate isomerase
   D-Glucose 6-phosphate <=> D-Fructose 6-phosphate  (baumannia)

410. phosphofructokinase
   ATP + D-Fructose 6-phosphate => ADP + H+ + D-Fructose 1,6-bisphosphate  (baumannia)

411. fructose-bisphosphate aldolase
   D-Fructose 1,6-bisphosphate <=> Dihydroxyacetone phosphate + Glyceraldehyde 3-phosphate  (baumannia)

412. triose-phosphate isomerase
   Dihydroxyacetone phosphate <=> Glyceraldehyde 3-phosphate  (baumannia)

413. glyceraldehyde-3-phosphate dehydrogenase
   Phosphate + NAD+ + Glyceraldehyde 3-phosphate <=> H+ + NADH + 3-Phospho-D-glyceroyl phosphate  (baumannia)

414. phosphoglycerate kinase
   ADP + 3-Phospho-D-glyceroyl phosphate <=> ATP + 3-Phospho-D-glycerate  (baumannia)

415. phosphoglycerate mutase
   3-Phospho-D-glycerate <=> D-Glycerate 2-phosphate  (baumannia)

416. enolase
   D-Glycerate 2-phosphate <=> H2O + Phosphoenolpyruvate  (baumannia)

417. 3-deoxy-D-arabino-heptulosonate 7-phosphate synthetase
   H2O + D-Erythrose 4-phosphate + Phosphoenolpyruvate => Phosphate + 2-Dehydro-3-deoxy-D-arabino-heptonate 7-phosphate  (baumannia)

418. 3-dehydroquinate synthase
   2-Dehydro-3-deoxy-D-arabino-heptonate 7-phosphate => Phosphate + 3-Dehydroquinate  (baumannia)

419. 3-dehydroquinate dehydratase, irreversible
   3-Dehydroquinate => H2O + 3-Dehydroshikimate  (baumannia)

420. shikimate dehydrogenase
   H+ + NADPH + 3-Dehydroshikimate <=> NADP+ + Shikimate  (baumannia)

421. shikimate kinase
   ATP + Shikimate => ADP + H+ + Shikimate 5-phosphate  (baumannia)

422. 3-phosphoshikimate 1-carboxyvinyltransferase
   Phosphoenolpyruvate + Shikimate 5-phosphate <=> Phosphate + 5-O-(1-Carboxyvinyl)-3-phosphoshikimate  (baumannia)

423. chorismate synthase
   5-O-(1-Carboxyvinyl)-3-phosphoshikimate => Phosphate + Chorismate  (baumannia)

424. 4-amino-4-deoxychorismate synthase
   L-Glutamine + Chorismate => L-Glutamate + 4-amino-4-deoxychorismate  (baumannia)

425. 4-aminobenzoate synthase
   4-amino-4-deoxychorismate => H+ + Pyruvate + 4-Aminobenzoate  (baumannia)

426. Chorismate pyruvate lyase
   Chorismate => Pyruvate + 4-Hydroxybenzoate  (baumannia)

427. pyruvate kinase
   ADP + H+ + Phosphoenolpyruvate => ATP + Pyruvate  (baumannia)

428. transketolase
   alpha-D-Ribose 5-phosphate + D-Xylulose 5-phosphate <=> Glyceraldehyde 3-phosphate + Sedoheptulose 7-phosphate  (baumannia)

429. transaldolase
   Glyceraldehyde 3-phosphate + Sedoheptulose 7-phosphate <=> D-Erythrose 4-phosphate + D-Fructose 6-phosphate  (baumannia)

430. Erythrose 4-phosphate dehydrogenase
   H2O + NAD+ + D-Erythrose 4-phosphate <=> 2 H+ + NADH + 4-Phospho-D-erythronate  (baumannia)

431. Erythronate 4-phosphate (4per) dehydrogenase
   NAD+ + 4-Phospho-D-erythronate <=> H+ + NADH + 2-Oxo-3-hydroxy-4-phosphobutanoate  (baumannia)

432. transketolase
   D-Erythrose 4-phosphate + D-Xylulose 5-phosphate <=> D-Fructose 6-phosphate + Glyceraldehyde 3-phosphate  (baumannia)

433. glutamine-fructose-6-phosphate transaminase
   L-Glutamine + D-Fructose 6-phosphate => L-Glutamate + D-Glucosamine 6-phosphate  (baumannia)

434. phosphoglucosamine mutase
   D-Glucosamine 6-phosphate <=> D-Glucosamine 1-phosphate  (baumannia)

435. Sedoheptulose 1,7-bisphosphate D-glyceraldehyde-3-phosphate-lyase
   Sedoheptulose 1,7-bisphosphate <=> D-Erythrose 4-phosphate + Dihydroxyacetone phosphate  (baumannia)

436. glycerol-3-phosphate dehydrogenase (NADP)
   H+ + NADPH + Dihydroxyacetone phosphate => NADP+ + Glycerol 3-phosphate  (baumannia)

437. phosphofructokinase (s7p)
   ATP + Sedoheptulose 7-phosphate => ADP + H+ + Sedoheptulose 1,7-bisphosphate  (baumannia)

438. glucose 6-phosphate dehydrogenase
   NADP+ + D-Glucose 6-phosphate <=> H+ + NADPH + 6-phospho-D-glucono-1,5-lactone  (baumannia)

439. 6-phosphogluconolactonase
   H2O + 6-phospho-D-glucono-1,5-lactone => H+ + 6-Phospho-D-gluconate  (baumannia)

440. phosphogluconate dehydrogenase
   NADP+ + 6-Phospho-D-gluconate => NADPH + D-Ribulose 5-phosphate + CO2  (baumannia)

441. 3,4-Dihydroxy-2-butanone-4-phosphate synthase
   D-Ribulose 5-phosphate => H+ + Formate + 3,4-dihydroxy-2-butanone 4-phosphate  (baumannia)

442. ribulose 5-phosphate 3-epimerase
   D-Ribulose 5-phosphate <=> D-Xylulose 5-phosphate  (baumannia)

443. ribose-5-phosphate isomerase
   D-Ribulose 5-phosphate => alpha-D-Ribose 5-phosphate  (baumannia)

444. phosphoribosylpyrophosphate synthetase
   ATP + alpha-D-Ribose 5-phosphate <=> H+ + AMP + 5-Phospho-alpha-D-ribose 1-diphosphate  (baumannia)

445. ATP phosphoribosyltransferase
   ATP + 5-Phospho-alpha-D-ribose 1-diphosphate => Diphosphate + 1-(5-Phosphoribosyl)-ATP  (baumannia)

446. phosphoribosyl-ATP pyrophosphatase
   H2O + 1-(5-Phosphoribosyl)-ATP => Diphosphate + H+ + 1-(5-Phosphoribosyl)-AMP  (baumannia)

447. phosphoribosyl-AMP cyclohydrolase
   H2O + 1-(5-Phosphoribosyl)-AMP => 1-(5-Phosphoribosyl)-5-[(5-phosphoribosylamino)methylideneamino]imidazole-4-carboxamide  (baumannia)

448. 1-(5-phosphoribosyl)-5-[(5-phosphoribosylamino)methylideneamino)imidazole-4-carboxamide isomerase
   1-(5-Phosphoribosyl)-5-[(5-phosphoribosylamino)methylideneamino]imidazole-4-carboxamide <=> 5-[(5-phospho-1-deoxyribulos-1-ylamino)methylideneamino]-1-(5-phosphoribosyl)imidazole-4-carboxamide  (baumannia)

449. Imidazole-glycerol-3-phosphate synthase
   5-[(5-phospho-1-deoxyribulos-1-ylamino)methylideneamino]-1-(5-phosphoribosyl)imidazole-4-carboxamide + L-Glutamine => L-Glutamate + H+ + 5-Amino-1-(5-Phospho-D-ribosyl)imidazole-4-carboxamide + D-erythro-1-(Imidazol-4-yl)glycerol 3-phosphate  (baumannia)

450. imidazoleglycerol-phosphate dehydratase
   D-erythro-1-(Imidazol-4-yl)glycerol 3-phosphate => H2O + 3-(Imidazol-4-yl)-2-oxopropyl phosphate  (baumannia)

451. glutamine phosphoribosyldiphosphate amidotransferase
   H2O + 5-Phospho-alpha-D-ribose 1-diphosphate + L-Glutamine => L-Glutamate + Diphosphate + 5-Phospho-beta-D-ribosylamine  (baumannia)

452. inorganic diphosphatase
   H2O + Diphosphate => 2 Phosphate + H+  (baumannia)

453. carbamoyl-phosphate synthase (glutamine-hydrolysing)
   H2O + 2 ATP + L-Glutamine + Bicarbonate => L-Glutamate + Phosphate + 2 ADP + 2 H+ + Carbamoyl phosphate  (baumannia)

454. nucleoside-diphosphate kinase (ATP:UDP)
   ATP + UDP <=> ADP + UTP  (baumannia)

455. CTP synthase (glutamine)
   H2O + ATP + L-Glutamine + UTP => L-Glutamate + Phosphate + ADP + 2 H+ + CTP  (baumannia)

456. nucleoside-diphosphate kinase (ATP:CDP)
   ATP + CDP <=> ADP + CTP  (baumannia)

457. nucleoside-diphosphate kinase (ATP:GDP)
   ATP + GDP <=> GTP + ADP  (baumannia)

458. adenylate kinase
   ATP + AMP => 2 ADP  (baumannia)

459. cytidylate kinase (CMP)
   ATP + CMP <=> ADP + CDP  (baumannia)

460. Source to provide D-Alanine for system
   => D-Alanine  (baumannia)

461. Source to provide apoprotein ACP for system
   => apoprotein  (baumannia)

462. acyl-carrier protein synthase
   CoA + apoprotein => H+ + Adenosine 3,5-bisphosphate + acyl carrier protein  (baumannia)

463. Sulfate adenyltransferase
   H2O + GTP + Sulfate + ATP => Phosphate + Diphosphate + Adenosine 5-phosphosulfate + GDP  (graphocephala)

464. adenylyl-sulfate kinase
   ATP + Adenosine 5-phosphosulfate => H+ + ADP + 3-Phosphoadenylyl sulfate  (graphocephala)

465. 3'-phospho-5'-adenylyl sulfate 3'-phosphohydrolase
   H2O + 3-Phosphoadenylyl sulfate => Phosphate + Adenosine 5-phosphosulfate  (graphocephala)

466. 3',5'-bisphosphate nucleotidase
   H2O + Adenosine 3,5-bisphosphate => Phosphate + AMP  (graphocephala)

467. L-threonine deaminase
   L-Threonine => Ammonium + 2-Oxobutanoate  (graphocephala)

468. cystathionine g-lyase
   H2O + L-Cystathionine <=> Ammonium + L-Cysteine + 2-Oxobutanoate  (graphocephala)

469. phosphopantothenate-cysteine ligase (ctp)
   L-Cysteine + CTP + D-4-Phosphopantothenate => H+ + Diphosphate + N-((R)-4-Phosphopantothenoyl)-L-cysteine + CMP  (graphocephala)

470. phosphopantothenoylcysteine decarboxylase
   H+ + N-((R)-4-Phosphopantothenoyl)-L-cysteine => CO2 + Pantetheine 4-phosphate  (graphocephala)

471. pantetheine-phosphate adenylyltransferase
   H+ + ATP + Pantetheine 4-phosphate => Diphosphate + Dephospho-CoA  (graphocephala)

472. dephospho-CoA kinase
   ATP + Dephospho-CoA => H+ + ADP + CoA  (graphocephala)

473. phosphopantothenate-cysteine ligase (atp)
   L-Cysteine + ATP + D-4-Phosphopantothenate => H+ + AMP + Diphosphate + N-((R)-4-Phosphopantothenoyl)-L-cysteine  (graphocephala)

474. glutamate---cysteine ligase
   L-Cysteine + L-Glutamate + ATP => H+ + Phosphate + ADP + gamma-L-Glutamyl-L-cysteine  (graphocephala)

475. glutathione synthetase
   Glycine + ATP + gamma-L-Glutamyl-L-cysteine => H+ + Phosphate + ADP + Reduced glutathione  (graphocephala)

476. Glutathione peridoxase
   Hydrogen peroxide + 2 Reduced glutathione => 2 H2O + Oxidized glutathione  (graphocephala)